Reaction: castasterone,NADPH---hemoprotein reductase:oxygen oxidoreductase (lactonizing, brassinolide-forming)
KEGG reaction R07471

Equation
Castasterone + [Reduced NADPH---hemoprotein reductase] + Oxygen <=> Brassinolide + [Oxidized NADPH---hemoprotein reductase] + 2 H2O

Compounds
  H2O (C00001, H2O)
  Oxygen (C00007, O2)
  [Reduced NADPH---hemoprotein reductase] (C03024)
  [Oxidized NADPH---hemoprotein reductase] (C03161)
  Brassinolide (C08814, C28H48O6)
  Castasterone (C15794, C28H48O5)

Substrate-product pairs
  Brassinolide / Castasterone (RC01504)

Pathways
  Brassinosteroid biosynthesis (map00905)
  Metabolic pathways (map01100)
  Biosynthesis of secondary metabolites (map01110)

Enzymes
  brassinolide synthase (EC 1.14.14.180)
  (EC 1.14.-.-)

Orthologs
  brassinosteroid 6-oxygenase / brassinolide synthase (CYP85A2, BR6OX2, K12640): Arabidopsis BR6OX2
  brassinosteroid 6-oxygenase / brassinolide synthase (CYP85A3, K25959)

Cross-references
  RHEA: 69926
